CDK5RAP3 - AKT - GSK3B - Beta-catenin pathway in gastric cancer
CDK5RAP3 suppresses Wnt/β-catenin signaling by inhibiting AKT phosphorylation in gastric cancer. Chao-Hui Zheng, et al. J Exp Clin Cancer Res. 2018;37:59. PMC5852959, Fig. 6

A schematic model for the CDK5RAP3 - AKT - GSK3β - β-catenin pathway in gastric cancer. CDK5RAP3 suppresses the inhibitory phosphorylation of GSK3β via repressing AKT activation, enabling active GSK3β phosphorylate β-catenin for its degradation in gastric cancer

Automatic matches of the figure's words to Homo sapiens gene names (unchecked): CDK5RAP3, GSK3B, CTNNB1, LEF1
